RLF2 (SGD:S000006222)
Organism: Saccharomyces cerevisiae S288C
Type: Gene Ontology causal activity model

Annotated activities:
- RLF2 acts in DNA replication-dependent chromatin assembly [direct assay: PMID 9030687]
Other statements:
- RLF2 (contributes to histone binding) [direct assay: PMID 16503640]
- RLF2 (located in chromatin) [direct assay: PMID 25602519]
- RLF2 (located in chromosome, centromeric region) [direct assay: PMID 11782447]
- RLF2 (located in nucleus) [direct assay: PMID 9030688]
- RLF2 (part of CAF-1 complex) [direct assay: PMID 9030687]